MNXR111784: capecitabine hydrolase

Reaction: pentan-1-ol (MNXM12601) + CO2 (MNXM13) + 5'-Deoxy-5-fluorocytidine (MNXM6115) = capecitabine (MNXM8368) + H2O (WATER)
Mass and charge balanced.
EC numbers: 3.1.1.1 (carboxylesterase)

The same reaction in each source database:
- KEGG R08220 (capecitabine hydrolase): Capecitabine + H2O <=> 5'-Deoxy-5-fluorocytidine + 1-Pentanol + CO2
- ModelSEED rxn12023 (capecitabine hydrolase; R08220): H2O + Capecitabine = CO2 + 5'-Deoxy-5-fluorocytidine + 1-Pentanol
